1 reaction in ModelSEED biochemistry, ordered through shared intermediates.

1. unnamed reaction (rxn42194): O2 + L-Phenylalanine + Tetrahydrobiopterin => L-Tyrosine + 4alpha-hydroxy-5,6,7,8-tetrahydrobiopterin

The MetaCyc pathway above is L-tyrosine biosynthesis IV.
Classes: L-tyrosine Biosynthesis; L-phenylalanine Degradation; Proteinogenic Amino Acid Biosynthesis; Amino Acid Biosynthesis; Proteinogenic Amino Acid Degradation; Amino Acid Degradation; Degradation/Utilization/Assimilation
Contained in: L-phenylalanine degradation I (aerobic)